rgs18 (ZFIN:ZDB-GENE-061013-722)
Organism: Danio rerio
Type: Gene Ontology causal activity model

Annotated activities:
- rgs18 acts causally upstream of or within otolith development [mutant phenotype: PMID 22308195]
- rgs18 acts causally upstream of or within neuromast development [mutant phenotype: PMID 22308195]
- rgs18 acts causally upstream of or within thrombocyte differentiation [mutant phenotype: PMID 22308195]
- rgs18 acts causally upstream of or within otic vesicle development [mutant phenotype: PMID 22308195]
- rgs18 acts causally upstream of or within anterior/posterior axis specification [mutant phenotype: PMID 22308195]